# RNASEL
Type: protein
Organism: Homo sapiens
Identifier: Q05823
Protein name: 2-5A-dependent ribonuclease

Curated causal relations that act on it:
1. BRCA1 (Breast cancer type 1 susceptibility protein) increases the expression of RNASEL by transcriptional regulation (indirect).
  Evidence (PMID 15940267; Homo sapiens): We propose that BRCA1 may be an upstream regulator of RNaseL, acting in concert with IFN-gamma to transcriptionally activate 2,5 OAS, leading to the downstream activation of RNaseL and apoptosis.